BRI3 (brain protein I3)
Signalling relations curated in SPIKE. Organism: Homo sapiens.

Interacts with: STT3A (Y2H) [PMID 16169070]; RNF7 (Y2H) [PMID 16189514]